# (11R)-Hydroxymethyl carlactonoate
KEGG compound C23078
Also called: (11R)-Hydroxymethyl carlactonic acid

## Properties
- Formula: C20H26O6
- Exact mass: 362.1729
- Mol weight: 362.42

## Reactions
- (11R)-Methyl carlactonoate + 2-Oxoglutarate + Oxygen <=> (11R)-Hydroxymethyl carlactonoate + Succinate + CO2 (R13562, EC 1.14.11.-)

## Pathways
- Carotenoid biosynthesis (map00906)
- Biosynthesis of secondary metabolites (map01110)

## Cross-references
- PubChem: 518520871
